LMO4
Organism: Homo sapiens
Identifier: P61968
Protein name: LIM domain transcription factor LMO4

Regulation collected from pathway and interaction resources:
1. MERTK (Tyrosine-protein kinase Mer) acts on LMO4 [HPRD, PhosphoPoint; PMID 15231748]
2. Signalling regulators without a cited paper, each inhibits LMO4: PTPRE [Wang]
3. AR (Androgen receptor) regulates transcription of LMO4 [HTRIdb; PMID 20610535]
4. FOXP3 (Forkhead box protein P3) regulates transcription of LMO4 [HTRIdb; PMID 20554955]
5. SP1 (Transcription factor Sp1) induces transcription of LMO4 [ExTRI, TRRUST, DoRothEA confidence D; PMID 23291272]
6. hsa-miR-409-3p targets the mRNA of LMO4 [miRTarBase; PMID 33139574]
7. Binding partners, no direction known: CCDC102B [HuRI, IntAct; PMID 25416956, 32296183]; CTBP1 [DIP, Lit-BM-17, SPIKE; PMID 11751867, 16713569]; DDB1 [HPRD, SPIKE; PMID 15231748]; GABPB1 [HuRI, IntAct; PMID 25416956, 32296183]; GRHL2 [HuRI, IntAct; PMID 25416956, 31515488, 32296183]; ITSN1 [HINT, HPRD, SPIKE; PMID 35914814, 15231748]; KANK2 [HuRI, IntAct; PMID 25416956, 32296183]; KIAA1958 [HuRI, IntAct; PMID 25416956, 32296183]; KIF3B [HPRD, SPIKE; PMID 15231748]; KPNA1 [HPRD, SPIKE; PMID 15231748, 16713569]; KRT15 [HuRI, IntAct; PMID 25416956, 32296183]; KRT31 [HuRI, IntAct; PMID 25416956, 32296183]; LDB1 [HINT, HPRD, HuRI, IntAct, Lit-BM-17, SPIKE; PMID 12727888, 12925972, 15231748, 9736723, 25416956, 16713569]; LDB2 [DIP, HINT, HPRD, HuRI, IntAct, Lit-BM-17, SPIKE; PMID 11751867, 18330356, 15231748, 20211142, 32296183]; MTUS2 [HuRI, IntAct; PMID 30886144, 32296183]; NFYC [HuRI, SPIKE; PMID 20936779]; PITPNB [HPRD, SPIKE; PMID 15231748]; RBBP8 [HINT, HPRD, Lit-BM-17, SPIKE; PMID 11751867, 12925972, 26387952]; SEC24D [HPRD, SPIKE; PMID 15231748]; SMAD4 [HINT, HuRI, IntAct; PMID 25502805, 25416956, 31515488, 32296183]; SMAD9 [HPRD, SPIKE; PMID 15231748]; TCF21 [HPRD, SPIKE; PMID 15231748]; TFIP11 [HuRI, IntAct; PMID 25416956, 32296183]; TINAGL1 [HPRD, SPIKE; PMID 15231748]; TLE5 [HuRI, InnateDB; PMID 25416956]; TSEN15 [HPRD, SPIKE; PMID 15231748]; ZNF202 [HuRI, IntAct; PMID 32296183]; ZNF675 [HPRD, SPIKE; PMID 15231748]

Intercellular roles and location: intracellular